3-((4-chlorobenzyl)oxy)-N-((1S)-1-phenylethyl)-2-thiophenecarboxamide
organism not stated, Comparative Toxicogenomics Database, MeSH C546412

3-((4-chlorobenzyl)oxy)-N-((1S)-1-phenylethyl)-2-thiophenecarboxamide results in decreased activity of protein:
- INPPL1 (PMID 23434638)
